Reaction: Reduced glutathione + L-Amino acid <-> L-Cysteinylglycine + (5-L-Glutamyl)-L-amino acid (SABIO-RK)